A glycan

## Properties
  Composition: (Gal)1 (Glc)1 (*)2

This glycan is (Gal)1 (Glc)1 (*)2.
KEGG glycan G11753

## Cross-references
  GlyTouCan: G91530BX
  JCGGDB: JCGG-STR017217

## References
  Osman SF and Fett WF. The structure of the acidic exopolysaccharide of Pseudomonas marginalis strains PF-05-2 and PM-LB-1. Carbohydr Res 199:77-82 (1990) PMID:2379201
